A compound

Properties:
Formula: C32H34O14
Exact mass: 642.1949
Mol weight: 642.60

The compound described above: Haemocorin
KEGG compound C09932

Cross-references:
CAS: 11034-94-9
PubChem: 12118
KNApSAcK: C00002994
NIKKAJI: J2.430.636D
